Organism: Prochlorococcus marinus (strain MIT 9312)

Sub-pathway: (S)-dihydroorotate from bicarbonate
Step 2 of 3: Aspartate carbamoyltransferase catalytic subunit, gene pyrB (PMT9312_0235), UniProt Q31CU8, EC 2.1.3.2
  carbamoyl phosphate + L-aspartate = N-carbamoyl-L-aspartate + phosphate + H(+) [RHEA:20013]
  Evidence for the pathway: by sequence model

Sub-pathway: UMP from orotate
Step 2 of 2: Orotidine 5'-phosphate decarboxylase, gene pyrF (PMT9312_1426), UniProt Q319F9, EC 4.1.1.23
  orotidine 5'-phosphate + H(+) = UMP + CO2 [RHEA:11596]
  Function: Catalyzes the decarboxylation of orotidine 5'-monophosphate (OMP) to uridine 5'-monophosphate (UMP).
  Evidence for the pathway: by sequence model

Pathway: UMP biosynthesis via de novo pathway (pyrimidine metabolism) in Prochlorococcus marinus (strain MIT 9312).
